Ortholog: transmembrane protein 212
KEGG ortholog K22196
Symbol: TMEM212

Genes in model organisms:
* Homo sapiens (human): TMEM212
